Caption: We propose that leaky mdx muscle fibers are able to maintain near normal creatine concentrations by synthesizing creatine de novo through up-regulation of both GAMT and AGAT. Our data shows that creatine levels are similar in the serum and muscle homogenates of both mdx and control mice. The up-regulation of GAMT and AGAT for de novo synthesis of creatine would allow for discrete mdx metabolic adaptations to offset leaky membranes and excess loss of intracellular creatine. Limiting energy failure in muscle cells, mdx mice may be divergent in a unique metabolic adaptation compared to muscles from boys with DMD. Further studies including human analysis are warranted.
Paper: Upregulation of the creatine synthetic pathway in skeletal muscles of mature mdx mice. Warrren C. McClure, et al. Neuromuscul Disord. ;17(8):639-650. PMC2706264, F7
Pathway figure: We propose that leaky mdx muscle fibers are able to maintain near normal creatine concentrations by synthesizing creatine de novo through up-regulation of both GAMT and AGAT
